Beta-carotene biosynthesis in Phycomyces blakesleeanus (strain ATCC 8743b / DSM 1359 / FGSC 10004 / NBRC 33097 / NRRL 1555)

Class: Carotenoid biosynthesis

Member: Bifunctional lycopene cyclase/phytoene synthase, gene carRA, UniProt Q9P854, EC 5.5.1.19, 2.5.1.32
  all-trans-lycopene = gamma-carotene [RHEA:32219] PMID:11172012
  gamma-carotene = all-trans-beta-carotene [RHEA:32239] PMID:11172012
  2 (2E,6E,10E)-geranylgeranyl diphosphate => 15-cis-phytoene + 2 diphosphate [RHEA:34475] PMID:11172012
  2 (2E,6E,10E)-geranylgeranyl diphosphate => (1R,2R,3R)-prephytoene diphosphate + diphosphate [RHEA:22296] PMID:11172012
  (1R,2R,3R)-prephytoene diphosphate => 15-cis-phytoene + diphosphate [RHEA:34479] PMID:11172012
  Location: Membrane; Multi-pass membrane protein
  Function: Bifunctional enzyme that catalyzes the reactions from geranylgeranyl diphosphate to phytoene (phytoene synthase) and lycopene to beta-carotene via the intermediate gamma-carotene (lycopene cyclase).
  Evidence for the pathway: experimental (PMID:11172012)
